LRRC42 (leucine rich repeat containing 42)
Signalling relations curated in SPIKE. Organism: Homo sapiens.

Upstream: ATM regulates (effect not stated) LRRC42 by phosphorylation [Matsuoka 2007, PMID 17525332]